# Ubiquitin carboxyl-terminal hydrolase 33 (gene USP33, UniProt Q8TEY7, HMDBP10114, locus 1p31.1); also called Deubiquitinating enzyme 33, Ubiquitin thiolesterase 33, Ubiquitin-specific-processing protease 33, VHL-interacting deubiquitinating enzyme 1, hVDU1

Organism: Homo sapiens
Type: enzyme
EC: 3.4.19.12
Location: Cytoplasm; perinuclear region
General function: Involved in ubiquitin thiolesterase activity
Specific function: Deubiquitinating enzyme involved in various processes such as cellular migration and beta-2 adrenergic receptor/ADRB2 recycling. Involved in cell migration via its interaction with intracellular domain of ROBO1, leading to regulate the Slit signaling. Plays a role in commissural axon guidance cross the ventral midline of the neural tube in a Slit-dependent manner, possibly by mediating the deubiquitination of ROBO1. Acts as a regulator of G-protein coupled receptor (GPCR) signaling by mediating the deubiquitination of beta-arrestins (ARRB1 and ARRB2) and beta-2 adrenergic receptor (ADRB2). Plays a central role in ADRB2 recycling and resensitization after prolonged agonist stimulation by constitutively binding ADRB2, mediating deubiquitination of ADRB2 and inhibiting lysosomal trafficking of ADRB2. Upon dissociation, it is probably transferred to the translocated beta-arrestins, leading to beta-arrestins deubiquitination and disengagement from ADRB2. This suggests the existence of a dynamic exchange between the ADRB2 and beta- arrestins. Deubiquitinates DIO2, thereby regulating thyroid hormone regulation. Mediates deubiquitination of both 'Lys-48'- and 'Lys-63'-linked polyubiquitin chains
Domains: UCH (PF00443), zf-UBP (PF02148), DUF1055 (PF06337)

## Associated metabolites
Water

## Gene Ontology
Function: cation binding; ubiquitin thiolesterase activity; thiolester hydrolase activity; zinc ion binding; transition metal ion binding; hydrolase activity; catalytic activity; binding; hydrolase activity, acting on ester bonds; metal ion binding; ion binding
Process: metabolic process; catabolic process; macromolecule catabolic process; cellular macromolecule catabolic process; modification-dependent macromolecule catabolic process; modification-dependent protein catabolic process; ubiquitin-dependent protein catabolic process

## References
PMID 14702039, PMID 15489334, PMID 18669648, PMID 10470851, PMID 12865408, PMID 19424180, PMID 11739384, PMID 19118533, PMID 19363159, PMID 17766394